Ribitol (cpd00366) in ModelSEED biochemistry

formula C5H12O5, charge 0, mass 152.0; SMILES OC[C@@H](O)[C@@H](O)[C@@H](O)CO; InChIKey HEBKCHPVOIAQTA-ZXFHETKHSA-N

Synonyms: (2R,3s,4S)-pentane-1,2,3,4,5-pentol; meso-ribitol; Adonitol; D-Adonitol; D-Ribitol; D-adonitol; D-ribitol; D-ribitol (incorrect)

KEGG C00474; MetaCyc RIBITOL; ChEBI 15963; BiGG rbt

Formed in:
- H2O + Riboflavin <=> H+ + Ribitol + Lumichrome (rxn01271, EC 3.5.99.1)
- H+ [outside] + Ribitol [outside] <=> H+ [inside] + Ribitol [inside] (rxn05685)
- Ribitol [outside] <=> Ribitol [inside] (rxn29487)
- H2O [inside] + ATP [inside] + Ribitol [outside] => ADP [inside] + Phosphate [inside] + H+ [inside] + Ribitol [inside] (rxn29777)
- H2O + Ribitol 5-phosphate <=> Phosphate + Ribitol (rxn52483)
- H2O + D-ribitol 1-phosphate <=> Phosphate + Ribitol (rxn52484)
Consumed in:
- 2 Cytochrome c3+ + Ribitol <=> 2 Cytochrome c2+ + D-Ribulose (rxn01382, EC 1.1.2.2)
- NAD + Ribitol <=> NADH + H+ + D-Ribulose (rxn01383, EC 1.1.1.56)
- 2 Cytochrome c3+ + Ribitol <=> 2 Cytochrome c2+ + alpha-D-Ribulose (rxn15275, EC 1.1.2.2)
- NAD + Ribitol <=> NADH + H+ + alpha-D-Ribulose (rxn15276, EC 1.1.1.56)
- H+ [inside] + Ribitol [outside] + PTSH-PHOSPHORYLATED [inside] <=> Ribitol 5-phosphate [inside] + Protein-Histidines [inside] (rxn58496)